Category: Fatty Acid Group Translocation (FAT)
Organism: Homo sapiens
Source: TCDB, family

Members (7):
1. ACSL4, SLC27A1, SLC27A2, SLC27A3, SLC27A4, SLC27A5, SLC27A6